GNAI1 (Homo sapiens): relations recorded in PhosphoSitePlus

GNAI1 has its phosphorylation controlled by EGFR [PMID 33139573].